Carnitine metabolism: steps and enzymes across species

Class: Amine and polyamine metabolism. Curated in 63 organisms.

Members:
- Crotonobetainyl-CoA reductase (EC 1.3.8.13), 44 proteins: 4-(trimethylamino)butanoyl-CoA + oxidized [electron-transfer flavoprotein] + H(+) = crotonobetainyl-CoA + reduced [electron-transfer flavoprotein]
- L-carnitine/gamma-butyrobetaine antiporter, 44 proteins: 4-(trimethylamino)butanoate(in) + (R)-carnitine(out) = 4-(trimethylamino)butanoate(out) + (R)-carnitine(in)
- Crotonobetaine/carnitine--CoA ligase (EC 6.2.1.48), 43 proteins: 4-(trimethylamino)butanoate + ATP + CoA = 4-(trimethylamino)butanoyl-CoA + AMP + diphosphate; crotonobetaine + ATP + CoA = crotonobetainyl-CoA + AMP + diphosphate; (R)-carnitine + ATP + CoA = (R)-carnitinyl-CoA + AMP + diphosphate
- Carnitine operon protein CaiE, 41 proteins
- L-carnitine CoA-transferase (EC 2.8.3.21), 34 proteins: crotonobetainyl-CoA + (R)-carnitine = crotonobetaine + (R)-carnitinyl-CoA; 4-(trimethylamino)butanoyl-CoA + (R)-carnitine = (R)-carnitinyl-CoA + 4-(trimethylamino)butanoate
- Protein FixA, 30 proteins
- Protein FixB, 30 proteins
- Carnitinyl-CoA dehydratase (EC 4.2.1.149), 25 proteins: (R)-carnitinyl-CoA = crotonobetainyl-CoA + H2O
- L-carnitine dehydrogenase (EC 1.1.1.108), 13 proteins: carnitine + NAD(+) = 3-dehydrocarnitine + NADH + H(+)
- Carnitine monooxygenase oxygenase subunit (EC 1.14.13.239), 4 proteins: (R)-carnitine + NADH + O2 + H(+) = (3R)-3-hydroxy-4-oxobutanoate + trimethylamine + NAD(+) + H2O; (R)-carnitine + NADPH + O2 + H(+) = (3R)-3-hydroxy-4-oxobutanoate + trimethylamine + NADP(+) + H2O
- L-carnitine dehydrogenase/betainyl-CoA thioesterase (EC 1.1.1.108, 3.1.2.33), 4 proteins: carnitine + NAD(+) = 3-dehydrocarnitine + NADH + H(+); N,N,N-trimethylglycyl-CoA + H2O = glycine betaine + CoA + H(+)
- Carnitine monooxygenase reductase subunit (EC 1.14.13.239), 3 proteins: (R)-carnitine + NADH + O2 + H(+) = (3R)-3-hydroxy-4-oxobutanoate + trimethylamine + NAD(+) + H2O; (R)-carnitine + NADPH + O2 + H(+) = (3R)-3-hydroxy-4-oxobutanoate + trimethylamine + NADP(+) + H2O
- 3-dehydrocarnitine:acetyl-CoA trimethylamine transferase (EC 2.3.1.317), 2 proteins: 3-dehydrocarnitine + acetyl-CoA = N,N,N-trimethylglycyl-CoA + acetoacetate
- Betainyl-CoA thioesterase (EC 3.1.2.33), 1 protein: N,N,N-trimethylglycyl-CoA + H2O = glycine betaine + CoA + H(+)
